Reaction: N-formyl-L-methionyl-tRNA(fMet) + (6S)-5,6,7,8-tetrahydrofolate = L-methionyl-tRNA(fMet) + (6R)-10-formyltetrahydrofolate
Not balanced or not checked.
Compounds:
- N-formyl-L-methionyl-tRNA(fMet) (MNXM1091348; rheaG:9952)
- (6S)-5,6,7,8-tetrahydrofolate (MNXM1103936; chebi:57453), C19H21N7O6, charge -2, SMILES NC1=NC2=C(N[C@@H](CNC3=CC=C(C(=O)N[C@@H](CCC(=O)[O-])C(=O)[O-])C=C3)CN2)C(=O)N1
- L-methionyl-tRNA(fMet) (MNXM1091349; rheaG:9953)
- (6R)-10-formyltetrahydrofolate (MNXM1102376; chebi:195366), C20H21N7O7, charge -2, SMILES NC1=NC2=C(N[C@@H](CN(C=O)C3=CC=C(C(=O)N[C@@H](CCC(=O)[O-])C(=O)[O-])C=C3)CN2)C(=O)N1

The same reaction in each source database:
- Rhea: L-methionyl-tRNA(fMet) + (6R)-10-formyltetrahydrofolate = N-formyl-L-methionyl-tRNA(fMet) + (6S)-5,6,7,8-tetrahydrofolate + H(+)

Names: methionyl-tRNA formyltransferase
EC numbers: 2.1.2.9 (methionyl-tRNA formyltransferase)
Source identifiers: Rhea 24380
MetaNetX MNXR166347
